Automatic matches of the figure's words to Homo sapiens gene names (unchecked): COL6A1, COL6A2, COL6A3, COL6A5, COL6A6, COL7A1, COL8A1, COL8A2, COL9A1, COL9A2, COL9A3, COL10A1, COL11A1, COL11A2, COL12A1, COL13A1, COL14A1, COL15A1, COL16A1, COL17A1, COL18A1, COL19A1, COL20A1, COL21A1, COL22A1, COL23A1, COL24A1, COL25A1, COL26A1, COL27A1, COL28A1, COL1A1, COL1A2, COL4A1, COL4A2, COL4A3, COL4A4, COL4A5, COL4A6, COL5A1, COL5A2, COL5A3, GP6, PIK3CA, PIK3CB, PIK3CD, PIK3CG, PIK3R3, PIK3R4, PIK3R5, PIK3R6, PIK3R1, PIK3R2, AKT1, AKT2, AKT3, WDTC1, P2RY12, P2RY1, ATP8A2, EPHB2, MAPK1, MAPK3, CRK, MAPK14, AIMP2, GRAP2, AHSA1, POLDIP2, MAPK11, MAPK12, MAPK13, MAPK8, MAPK9, MAPK10, NR1I2, JTB

Caption: Inhibitory mechanism of L. cuneata on the platelet signaling pathway. L. cuneata inhibits the phosphorylation of MAPKs (ERK, JNK, and p38MAPK) and PI3K/Akt, limiting the release of granules and reducing platelet aggregation. In addition, by affecting calcium mobilization, granule secretion, and platelet aggregation, MAPK and PI3K/Akt, and downstream effectors of SFK, play crucial roles in platelet activation inhibition
Paper: Antiplatelet and Antithrombotic Activities of Lespedeza cuneata via Pharmacological Inhibition of Integrin αIIbβ3, MAPK, and PI3K/AKT Pathways and FeCl3-Induced Murine Thrombosis. Abdul Wahab Akram, et al. Evid Based Complement Alternat Med. 2024;2024(NA). PMC10872769, F10
Pathway figure: Inhibitory mechanism of L
